S-adenosyl-L-methionine biosynthesis: steps and enzymes across species

Class: Amino-acid biosynthesis. Curated in 737 organisms.

Members:
- 5'-deoxyadenosine deaminase (EC 3.5.4.41, 3.5.4.31, 3.5.4.4, 3.5.4.28), 18 proteins: 5'-deoxyadenosine + H2O + H(+) = 5'-deoxyinosine + NH4(+); S-adenosyl-L-homocysteine + H2O + H(+) = S-inosyl-L-homocysteine + NH4(+); S-methyl-5'-thioadenosine + H2O + H(+) = S-methyl-5'-thioinosine + NH4(+); adenosine + H2O + H(+) = inosine + NH4(+)
- S-inosyl-L-homocysteine hydrolase (EC 3.13.1.9), 6 proteins: S-inosyl-L-homocysteine + H2O = L-homocysteine + inosine

Sub-pathway: S-adenosyl-L-methionine from L-methionine
Step 1 of 1:
- S-adenosylmethionine synthase (EC 2.5.1.6), 698 proteins: L-methionine + ATP + H2O = S-adenosyl-L-methionine + phosphate + diphosphate
- S-adenosylmethionine synthase 1 (EC 2.5.1.6), 26 proteins: L-methionine + ATP + H2O = S-adenosyl-L-methionine + phosphate + diphosphate
- S-adenosylmethionine synthase 2 (EC 2.5.1.6), 26 proteins: L-methionine + ATP + H2O = S-adenosyl-L-methionine + phosphate + diphosphate
- S-adenosylmethionine synthase 3 (EC 2.5.1.6), 12 proteins: L-methionine + ATP + H2O = S-adenosyl-L-methionine + phosphate + diphosphate
- Methionine adenosyltransferase 2 subunit beta, 8 proteins
- S-adenosylmethionine synthase 4 (EC 2.5.1.6), 6 proteins: L-methionine + ATP + H2O = S-adenosyl-L-methionine + phosphate + diphosphate
- S-adenosylmethionine synthase isoform type-2 (EC 2.5.1.6), 5 proteins: L-methionine + ATP + H2O = S-adenosyl-L-methionine + phosphate + diphosphate
- S-adenosylmethionine synthase isoform type-1 (EC 2.5.1.6), 4 proteins: L-methionine + ATP + H2O = S-adenosyl-L-methionine + phosphate + diphosphate
- S-adenosylmethionine synthase 5 (EC 2.5.1.6), 3 proteins: L-methionine + ATP + H2O = S-adenosyl-L-methionine + phosphate + diphosphate
- Probable S-adenosylmethionine synthase (EC 2.5.1.6), 2 proteins: L-methionine + ATP + H2O = S-adenosyl-L-methionine + phosphate + diphosphate
- Probable S-adenosylmethionine synthase 1 (EC 2.5.1.6), 1 protein: L-methionine + ATP + H2O = S-adenosyl-L-methionine + phosphate + diphosphate
- Probable S-adenosylmethionine synthase 3 (EC 2.5.1.6), 1 protein: L-methionine + ATP + H2O = S-adenosyl-L-methionine + phosphate + diphosphate
- Probable S-adenosylmethionine synthase 4 (EC 2.5.1.6), 1 protein: L-methionine + ATP + H2O = S-adenosyl-L-methionine + phosphate + diphosphate
- Probable S-adenosylmethionine synthase 5 (EC 2.5.1.6), 1 protein: L-methionine + ATP + H2O = S-adenosyl-L-methionine + phosphate + diphosphate
